FOXF1: pathway-derived functional interactions
Reactome functional interaction network. Organism: Homo sapiens.

FOXF1 inhibits (-) and is acted on by [activation, inhibition] FOXA2, HEYL, HOXC8, ILF3, SNAI1, SP1, ZEB2.
FOXF1 is acted on by [expression control] CEBPB, CTBP2, CTCF, E2F6, EGR1, EP300, GABPA, GATA2, HDAC2, JUN, JUNB, JUND, MAX, MYC, REST, SPI1, SUZ12, USF1, YY1.
FOXF1 is functionally linked, without direction, to [same reaction] BHLHE22, BMP4, GATA4, PRDM8.